MNXR114726: reaction in the MetaNetX namespace

Reaction: alpha-D-mannose 1-phosphate = NDP-D-mannose
Not balanced or not checked.
Compounds:
- alpha-D-mannose 1-phosphate (MNXM1106057; chebi:58409), C6H11O9P, charge -2, SMILES O=P([O-])([O-])O[C@H]1O[C@H](CO)[C@@H](O)[C@H](O)[C@@H]1O
- NDP-D-mannose (MNXM165009; keggC:C21314), C11H21O15P2*, charge 0, SMILES [*][C@@H]1O[C@H](COP(=O)(O)OP(=O)(O)O[C@H]2O[C@H](CO)[C@@H](O)[C@H](O)[C@@H]2O)[C@@H](O)[C@H]1O

The same reaction in each source database:
- KEGG R11429: D-Mannose 1-phosphate <=> NDP-D-mannose
